Negative regulators take action at almost all steps of TLR signaling
A Structural View of Negative Regulation of the Toll-like Receptor-Mediated Inflammatory Pathway. Emine Guven-Maiorov, et al. Biophys J. 2015 Sep 15;109(6):1214-1226. PMC4576153, Figure 1

Negative regulators take action at almost all steps of TLR signaling. Red-labeled edges show the negative regulators that turn off the TLR signaling. The bolded red edges are the interactions that are modeled here. Blue-labeled edges are negative regulations from the parallel downstream paths to the conventional proinflammatory path. They switch the signaling path, not terminate the signal. To see this figure in color, go online.

Possible Homo sapiens genes, matched automatically to the figure's text: MAL, MYD88, TRAF6, IRAK4, FADD, IRAK2, TRAF3, CYLD, IRF3, IRF7
